ATP6V1B1 (ATPase, H+ transporting, lysosomal 56/58kDa, V1 subunit B1)
Signalling relations curated in SPIKE. Organism: Homo sapiens.

Interacts with: ACTN4 (IP) [PMID 16713569]